Disease: Occipital horn syndrome
KEGG disease H01859
Category: Congenital malformation

Occipital horn syndrome (OHS), formerly known as Ehlers-Danlos syndrome type IX or X-linked cutis laxa, is a mildest form of Menkes disease (MD). MD and OHS are X-linked recessive disorders of impaired copper metabolism due to mutations in the ATP7A gene. The patients with classical MD have severe developmental and neurological impairments due to subnormal amount of copper in the brain and a variety of symptoms such as connective tissue abnormalities, tortuosity of blood vessels and peculiar hair. Most of the classical MD patients die before the age of 3 years. On the other hand, the neurological symptoms of OHS patients are milder and lead to a clinical picture mainly characterized by connective tissue manifestations and skeletal abnormalities that include occipital exostoses, which give rise to the syndrome's name. These patients have normal or close-to-normal cognitive functions.

Genes:
* ATP7A (ATPase copper transporting alpha)

Parent group:
* Menkes syndrome

Classification:
* Human diseases in ICD-11 classification > 20 Developmental anomalies > Multiple developmental anomalies or syndromes > LD28  Syndromes with connective tissue involvement as a major feature

Comment:
* See also H00209 Menkes disease, H00557 Cutis laxa, and H00802 Ehlers-Danlos syndrome.

Cross-references:
* ICD-11: LD28.2
* MeSH: C537860
* OMIM: 304150

References:
* Palmer CA and Percy AK. Neuropathology of occipital horn syndrome. J Child Neurol 16:764-6 (2001) doi:10.1177/088307380101601011
* Yasmeen S et al. Occipital horn syndrome and classical Menkes Syndrome caused by deep intronic mutations, leading to the activation of ATP7A pseudo-exon. Eur J Hum Genet 22:517-21 (2014) doi:10.1038/ejhg.2013.191
